Regulon: IolR regulon
Organism: Janibacter sp. HTCC2649
Source: RegPrecise 3
Regulator type: Transcription factor
Size: 5 genes in 2 operons
Method: comparative genomics reconstruction; positions are relative to the first gene's start codon
Biological process: Inositol utilization
Regulator family: GntR/Others
Regulator locus tag: JNB_13783
Regulog: IolR - Micrococcineae

Regulated operons:
- iolG-iolE-iolC-iolJ. Site: CATATGTCCTAACAAAGG at -55 (score 4.9). Genes: iolG (JNB_13788): Myo-inositol 2-dehydrogenase (EC 1.1.1.18); iolE (JNB_13793): Inosose dehydratase (EC 4.2.1.44); iolC (JNB_13798): 5-keto-2-deoxygluconokinase (EC 2.7.1.92); iolJ (JNB_13803): 5-keto-2-deoxy-D-gluconate-6 phosphate aldolase (EC 4.1.2.29).
- iolR. Site: CCTTTGTTAGGACATATG at -52 (score 4.9). Genes: iolR (JNB_13783): Inositol utilization transcriptional regulator, GntR family.
